Candidate Homo sapiens genes, from OCR of the figure and alias matching: ANAPC1, SSB, RNF14, PRRG4, PARP12, TYSND1, HNRNPK, PSMF1, TRIM26, GMPR, TNF, RNF4

Caption: Regulatory network analysis of lncRNA-miRNA-mRNA and circRNA-miRNA-mRNA. a The interaction network of circRNA-miRNA-mRNA. Red and green respectively represent up- and down-regulated genes. Hexagon, triangle, and rhombus respectively indicate lncRNA circRNA, and mRNA. b circRNA-miRNA-mRNA regulatory network interaction. In this graphic, the degree of KEGG enrichment is assessed by the Rich Factor, P-value, and Gene Number. The closer the P-value is to zero, the greater the Rich factor is. The greater the Gene Number is, the more the enrichment is significant
Paper: Differentially expressed non-coding RNAs induced by transmissible gastroenteritis virus potentially regulate inflammation and NF-κB pathway in porcine intestinal epithelial cell line. Xuelian Ma, et al. BMC Genomics. 2018;19:747. PMC6186045, Fig. 5
Pathway figure: Regulatory network analysis of lncRNA-miRNA-mRNA and circRNA-miRNA-mRNA
